2-(4-nitrophenyl)-4-(4-fluorophenyl)-5-(4-pyridinyl)-1H-imidazole
Rattus norvegicus, Comparative Toxicogenomics Database, MeSH C408604

Interactions in context:
- 2-(4-nitrophenyl)-4-(4-fluorophenyl)-5-(4-pyridinyl)-1H-imidazole inhibits the reaction [Alitretinoin results in increased expression of UCP1 mRNA] (PMID 12414803)
- 2-(4-nitrophenyl)-4-(4-fluorophenyl)-5-(4-pyridinyl)-1H-imidazole inhibits the reaction [Rosiglitazone results in increased expression of UCP1 mRNA] (PMID 12414803)

Effects on cell and tissue processes:
- 2-(4-nitrophenyl)-4-(4-fluorophenyl)-5-(4-pyridinyl)-1H-imidazole inhibits the reaction [Hydrogen Peroxide results in increased positive regulation of cell death], in PC12 Cells (PMID 19038359)
- 2-(4-nitrophenyl)-4-(4-fluorophenyl)-5-(4-pyridinyl)-1H-imidazole inhibits the reaction [Hydrogen Peroxide results in increased positive regulation of cytolysis], in Oligodendroglia, Cells, Cultured (PMID 15228596)
- 2-(4-nitrophenyl)-4-(4-fluorophenyl)-5-(4-pyridinyl)-1H-imidazole inhibits the reaction [Hydrogen Peroxide results in increased positive regulation of cytolysis], in Oligodendrocyte Precursor Cells, Cells, Cultured (PMID 15228596)
- 2-(4-nitrophenyl)-4-(4-fluorophenyl)-5-(4-pyridinyl)-1H-imidazole promotes the reaction [N-(oxo-5,6-dihydrophenanthridin-2-yl)-N,N-dimethylacetamide hydrochloride inhibits the reaction [Hydrogen Peroxide results in increased positive regulation of cytolysis]], in Oligodendroglia, Cells, Cultured (PMID 15228596)
- 2-(4-nitrophenyl)-4-(4-fluorophenyl)-5-(4-pyridinyl)-1H-imidazole promotes the reaction [N-(oxo-5,6-dihydrophenanthridin-2-yl)-N,N-dimethylacetamide hydrochloride inhibits the reaction [Hydrogen Peroxide results in increased positive regulation of cytolysis]], in Oligodendrocyte Precursor Cells, Cells, Cultured (PMID 15228596)
- 2-(4-nitrophenyl)-4-(4-fluorophenyl)-5-(4-pyridinyl)-1H-imidazole inhibits the reaction [Hydrogen Peroxide results in increased positive regulation of p38MAPK cascade], in PC12 Cells (PMID 19038359)
